Organism: Shewanella sp. (strain MR-7)

Sub-pathway: D-xylulose 5-phosphate from L-arabinose (bacterial route)
Step 1 of 3: L-arabinose isomerase, gene araA (Shewmr7_1995), UniProt Q0HV71, EC 5.3.1.4
  beta-L-arabinopyranose = L-ribulose [RHEA:14821]
  Cofactors: Mn(2+)
  Function: Catalyzes the conversion of L-arabinose to L-ribulose.
  Evidence for the pathway: by sequence model

Pathway: L-arabinose degradation via L-ribulose (carbohydrate degradation) in Shewanella sp. (strain MR-7).
